EC 4.6.1.18: pancreatic ribonuclease (BRENDA) (part 8 of 9)
Temperature range in Homo sapiens: 15-70 °C (25°C: about 5% of activity maximum, 70°C: about 45% of activity maximum) [Dalaly 1980]; 66.6 °C (melting temperature of complex with human ribonuclease inhibitor) [Johnson 2006]; 68 °C (melting temperature of complex with bovine ribonuclease inhibitor) [Johnson 2006]
Thermal stability in Homo sapiens: all substitutions produce a decrease in the thermal stability of the variants [Bosch 2004]; 70-80 °C (immobilized enzyme retains a far greater fraction of activity at higher temperature with respect to the soluble enzyme) [Younus 2001]; the four extra amino acid residues in the C-terminal region of the enzyme are proposed to be responsible for a decrease in thermal stability [Pous 2000]; 32.1 °C (mutant K74A, first melting temperature) [Dey 2007]; 51.8 °C (mutant K74A, second melting temperature) [Dey 2007]; 53.2 °C (mutant K62A, melting temperature) [Dey 2007]; 54.5 °C (mutant K6A, melting temperature) [Dey 2007]; 54.8 °C (wild-type, melting temperature) [Dey 2007]; 55 °C (mutant R32A, melting temperature) [Dey 2007]; thermal denaturation profiles of the wild-type enzyme and its mutant variants, overview [Rehman 2011]
Stability in Homo sapiens: immobilized enzyme retains 40-80% activity when incubated 30 min at 55°C with trypsin [Younus 2001]
Organic solvents in Homo sapiens: Ethanol (at 29°C in 20% (v/v) ethanol, a significant portion of enzyme variant PM8, in which the sequence of the N-terminal domain has been substituted by that of bovine seminal ribonuclease and Pro101 has been substituted by Glu is in dimeric form without appearance of higher oligomers) [Rodriguez 2006]
Crystal structure in Homo sapiens: vapor-diffusion technique [Pous 2000]; enzyme as dimer and tetramer after three-dimensional domain swapping, hanging-drop vapour-diffusion method, mixing of 1.6 mg/ml protein in 0.1 M sodium citrate buffer, pH 6.5, and 0.3 M NaCl, with reservoir solution containing 22% w/v PEG 8000, 0.1 M ammonium sulfate, X-ray diffraction structure determination and analysis at 2.70 A resolution [Pica 2013]; crystal structure analysis, PDB IDs 1GQV, 1QMT, 1RNF, and 1ANG [Gagne 2013]
Cloning in Homo sapiens: expression in CHO cells [Russo 1993]; expression in Escherichia coli [Boix 1996, Sorrentino 2003, Bosch 2004, Pous 2000, Johnson 2006]; expression of wild-type and mutant enzymes in Escherichia coli [Gaur 2005]; RNase expression in CHO cells [Geiger 2011]; recombinant expression of enzyme mutants in Escherichia coli strain BL21(DE3) [Vert 2012]; expression of wild-type and mutant enzymes in CHO-K1 cells [Nakata 2014]; expression in Escherichia coli strain BL21 Codon Plus (x04DE3)-RIL [Attery 2018]
Purification in Homo sapiens: of the recombinant protein [Boix 1996]; gel filtration on SP-Sepharose column [Landre 2002]; gel filtration on a Mono S HR 5/5 FPLC column [Bosch 2004]; affinity chromatography on heparin column and reversed-phase chromatography [Peracaula 2003]
Application in Homo sapiens: medicine (RNase 1 from human healthy pancreas contains only neutral glycans, whereas RNase 1 from pancreas cancer cell lines contains sialylated structures. In serum from patients with pancreatic cancer, there is an increase of 40% in core fucosylation in the main sialylated biantennary glycans of RNase 1) [Barrabes 2007]; drug development (the enzyme is an antitumor drug candidate) [Vert 2012]; medicine (ribonuclease PE5 is a promising agent for use in anticancer therapy) [Vert 2012]; diagnostics (increased N-glycosylation of Asn88 in serum pancreatic ribonuclease 1 is a diagnostic marker for pancreatic cancer. Development of an assay to specifically detect unglycosylated Asn88 in denatured RNase1, overview) [Nakata 2014]; pharmacology (a recombinant ribonuclease-resistant dimeric variant of human pancreatic ribonuclease is generated which is specifically toxic to cancer cells. Combining dimerization of pancreatic ribonuclease-inhibitor-resistance results in providing potent anti-tumor activity to human pancreatic ribonuclease. The cytotoxic variants of human pancreatic ribonuclease will be useful in designing protein therapeutics with low immunogenicity) [Attery 2018]
Names used in Homo sapiens: EC-RNase [Landre 2002]; HPR [Gaur 2002, Gaur 2005, Attery 2018]; HP-RNase [Pous 2000]; pancreatic ribonuclease R67L, K130N, single nucleotide polymorphisms [Ueki 2008]; pancreatic ribonuclease [Koever 2008, Torrent 2009, Merlino 2009b]; RNase1 [Koever 2008, Nakata 2014]; pancreatic RNase [Geiger 2011, Pica 2013]; the enzyme is a member of RNase A superfamily [Rehman 2011]; Ecp [Gagne 2013]; eosinophil cationic protein [Gagne 2013]; RNase 1 [Gagne 2013]; RNase 2 [Gagne 2013]; RNase 3 [Gagne 2013]; RNase 4 [Gagne 2013]; RNase 5 [Gagne 2013]; RNase A [Gagne 2013, Huang 2014]; PE5 [Vert 2012]; pancreatic ribonuclease 1 [Nakata 2014]

Protein in Lithobates pipiens: frog, mutant [Boix 1996]; P22069 [Arnold 2006, Lee 2008]; studied in [Schulenburg 2007, Pradeep 2006, Suhasini 2006, Torrent 2009]; P22069 (i.e. Pantherana pipiens) [Gagne 2013]
Reaction and mechanism in Lithobates pipiens: an [RNA] containing cytidine + H2O = an [RNA]-3'-cytidine-3'-phosphate + a 5'-hydroxy-ribonucleotide-3'-[RNA] (RNase A catalyzes a well-characterized acid-base mechanism involving two histidines (His12 and His119) and a transition state stabilizing positive charge (Lys41). The transphosphorylation of a single-stranded RNA molecule by the enzyme yields a 2',3'-cyclic phosphomonoester intermediate, which can be expelled from the active site or hydrolyzed in a microscopic reverse reaction involving the same two histidines) [Gagne 2013]
Natural substrates and products in Lithobates pipiens: RNA + H2O -> 3'-phosphomononucleotides + 3'-phosphooligonucleotides (endonucleolytic cleavage to 3'-phosphomononucleotides and 3'-phosphooligonucleotides ending in Cp or Up with 2',3'-cyclic phosphate intermediates, e.g. tRNA, 18S and 28S rRNA, yeast RNA,4.5S RNA) [Boix 1996]; enzyme expressed in K-562 cell is cytotoxic and cytostatic, IC50 value 0.0009 mM [Schulenburg 2007]; the enzyme degrades single-stranded and/or double-stranded RNA [Gagne 2013]
Substrates and products in Lithobates pipiens: CpA + H2O -> adenosine + 3'-CMP [Boix 1996]; poly (C) + H2O -> 3'-CMP + 3'-phosphooligonucleotides [Boix 1996]; poly U + H2O -> 3'-UMP + 3'-oligonucleotides [Boix 1996]; tRNA + H2O -> 3'-phosphomononucleotides + 3'-phosphooligonucleotides (onconase, similar enzyme) [Boix 1996]; UpG + H2O -> guanosine + 3'-UMP [Boix 1996]; 18S rRNA + H2O -> 3'-phosphomononucleotides + 3'-phosphooligonucleotides [Suhasini 2006]; 28S rRNA + H2O -> 3'-phosphomononucleotides + 3'-phosphooligonucleotides [Suhasini 2006]; predominant cleavage sites for onconase are at UG and GG residues. With the tRNA substrates studied, the predominant cleavages mapin the triplet UGG located in the context of the variable loop or the D-arm of the tRNA [Suhasini 2006]; tRNAlys + H2O -> 3'-phosphomononucleotides + 3'-phosphooligonucleotides [Suhasini 2006]; tRNAMet + H2O -> 3'-phosphomononucleotides + 3'-phosphooligonucleotides [Suhasini 2006]; tRNAPhe + H2O -> 3'-phosphomononucleotides + 3'-phosphooligonucleotides [Suhasini 2006]; tRNAVal + H2O -> 3'-phosphomononucleotides + 3'-phosphooligonucleotides [Suhasini 2006]; 6-carboxyfluorescein-dArUdAdA-6-carboxytetramethylrhodamine + H2O -> ? [Lee 2008]; 6-carboxyfluorescein-dArUdGdA-6-carboxytetramethylrhodamine + H2O -> ? [Lee 2008]
Activators (+) in Lithobates pipiens: NaCl [Boix 1996]
Inhibitors (-) in Lithobates pipiens: NaCl [Boix 1996]; 5'-AMP [Lee 2008]; 5'-GMP [Lee 2008]
Ki in Lithobates pipiens: 0.0000037 mM for 5'-AMP (wild-type, pH 6.0) [Lee 2008]; 0.000067 mM for 5'-GMP (wild-type, pH 6.0) [Lee 2008]
Function in Lithobates pipiens: evolution (the enzyme belongs to the vertebrate pancreatic-like RNase A superfamily, sequence comparisons and phylogenetic analysis, overview) [Gagne 2013]; RNA subsites and reaction mechanism catalyzed by RNase A, molecular interactions between the RNA substrate and residues of the catalytic groove. The following residues are known to interact with each subsite: Lys66 (P0), Thr45 and Asp83 (B1), Gln11, His12, Lys41, His119, and Asp121 (P1), Asn71 and Glu111 (B2), and Lys7 and Arg10 (P2). Structure-function relationship, overview. Potential role for catalytic base His119 in ligand discrimination and/or stabilization in addition to its critical role in catalysis, molecular dynamic simulations show that His119 adopts both rotameric positions in solution, most likely experiencing conformational exchange over the course of a catalytic reaction. Functional importance of long-range conformational rearrangements in RNase A [Gagne 2013]
Source tissue in Lithobates pipiens: egg [Boix 1996]; embryo [Schulenburg 2007]; oocyte [Schulenburg 2007]
Variants in Lithobates pipiens: C87A/C104A (66% of wild-type activity, decrease in melting temperature) [Arnold 2006]; F28A (61% of wild-type activity, decrease in melting temperature) [Arnold 2006]; F28T (60% of wild-type activity, decrease in melting temperature) [Arnold 2006]; F36Y (80% of wild-type activity, decrease in melting temperature) [Arnold 2006]; Glp1E (41% of wild-type activity, decrease in melting temperature) [Arnold 2006]; glp1P (44% of wild-type activity, decrease in melting temperature) [Arnold 2006]; C87A/C104A (66% of wild-type activity, reduced cytotoxic and cytostatic properties, IC50 values for K-562 cells 0.0046 mM) [Schulenburg 2007]; F28A (61% of wild-type activity, reduced cytotoxic and cytostatic properties, IC50 values for K-562 cells 0.0043 mM) [Schulenburg 2007]; F28T (60% of wild-type activity, reduced cytotoxic and cytostatic properties, IC50 values for K-562 cells 0.0037 mM) [Schulenburg 2007]; F36A (69% of wild-type activity, reduced cytotoxic and cytostatic properties, IC50 values for K-562 cells 0.0039 mM) [Schulenburg 2007]; F36Y (80% of wild-type activity, reduced cytotoxic and cytostatic properties, IC50 values for K-562 cells 0.0027 mM) [Schulenburg 2007]; Glp1E (41% of wild-type activity, reduced cytotoxic and cytostatic properties, IC50 values for K-562 cells 0.0099 mM) [Schulenburg 2007]; glp1P (44% of wild-type activity, reduced cytotoxic and cytostatic properties, IC50 values for K-562 cells 0.015 mM) [Schulenburg 2007]; E91A (mutant prefers adenine over guanine) [Lee 2008]; E91K (1.6-fold preference for UpA over UpG) [Lee 2008]; E91N (mutant prefers adenine over guanine) [Lee 2008]; E91Q (mutant prefers adenine over guanine) [Lee 2008]; T89D (3fold increased in the value of kcat/KM for UpA cleavage) [Lee 2008]; T89N/E91A (mutant prefers adenine over guanine 2.6fold, crystallization data of mutant in complex with 5'-AMP) [Lee 2008]; T25R/N26W/L27R (8.4% catalytic efficiency of wild type) [Torrent 2009]
Subunits in Lithobates pipiens: comparison of folding kinetics with bovine RNase A and angiogenin at pH 8.0 and 15°C. Direct correlation between the number of cis-prolyl bonds in a native protein and the complexity with which it folds via slower phases [Pradeep 2006]
Molecular weight in Lithobates pipiens: 11990 Da (mutant T25R/N26W/L27R analyzed by MALDI-TOF mass spectrometry) [Torrent 2009]
pH optimum in Lithobates pipiens: 5.5 [Boix 1996]
Thermal stability in Lithobates pipiens: the extremely high thermodynamic stability of enzyme is due to a dramatic deceleration of the unfolding reaction [Arnold 2006]; 69.4 °C (mutant C87A/C104A, melting temperature) [Arnold 2006, Schulenburg 2007]; 77.4 °C (mutant F28T, melting temperature) [Arnold 2006, Schulenburg 2007]; 78.1 °C (mutant F28A, melting temperature) [Arnold 2006, Schulenburg 2007]; 79.2 °C (mutant F36Y, melting temperature) [Arnold 2006, Schulenburg 2007]; 87 °C (mutant Glp1E, melting temperature) [Arnold 2006, Schulenburg 2007]; 87.7 °C (mutant Glp1P, melting temperature) [Arnold 2006, Schulenburg 2007]; 88.5 °C (wild-type, melting temperature) [Arnold 2006, Schulenburg 2007]; 69.6 °C (mutant F36A, melting temperature) [Schulenburg 2007]
Crystal structure in Lithobates pipiens: wild-type in complex with oligonucleotide d(AUGA) at 1.9 A resolution, mutant T89N/E91A in complex with 5'-AMP at 1.65 A resolution. In wild-type, residue E91 forms two hydrogen bonds with the guanine nucleobase in d(AUGA), and T89 is in close proximity to that nucleobase. One nucleic acid molecule is bound to one enzyme molecule. In the mutant, four 5'-AMP molecules are bound to each enzyme molecule in a non-productive mode [Lee 2008]; crystal structure analysis, PDB ID 3PHN [Gagne 2013]
Cloning in Lithobates pipiens: onconase/RNase A hybrid protein, expression in Escherichia coli [Boix 1996]
Purification in Lithobates pipiens: of the recombinant and mutant protein [Boix 1996]
Renaturation in Lithobates pipiens: comparison of folding kinetics with bovine RNase A and angiogenin at pH 8.0 and 15°C. Direct correlation between the number of cis-prolyl bonds in a native protein and the complexity with which it folds via slower phases [Pradeep 2006]
Names used in Lithobates pipiens: onconase [Boix 1996, Torrent 2009, Gagne 2013]; ranpirnase [Gagne 2013]; RNase A [Gagne 2013]

Protein in Rattus norvegicus: studied in [Anfinsen 1961, Bartholeyns 1977, Beintema 1973, Gupta 1999]; Rnase9 (Q5QJV4) (isoform RNase9) [Zhu 2007]; Rnase1 (P00684) [Gagne 2013]
Reaction and mechanism in Rattus norvegicus: an [RNA] containing cytidine + H2O = an [RNA]-3'-cytidine-3'-phosphate + a 5'-hydroxy-ribonucleotide-3'-[RNA] (RNase A catalyzes a well-characterized acid-base mechanism involving two histidines (His12 and His119) and a transition state stabilizing positive charge (Lys41). The transphosphorylation of a single-stranded RNA molecule by the enzyme yields a 2',3'-cyclic phosphomonoester intermediate, which can be expelled from the active site or hydrolyzed in a microscopic reverse reaction involving the same two histidines) [Gagne 2013]
Natural substrates and products in Rattus norvegicus: RNA + H2O -> 3'-phosphomononucleotides + 3'-phosphooligonucleotides (endonucleolytic cleavage to 3'-phosphomononucleotides and 3'-phosphooligonucleotides ending in Cp or Up with 2',3'-cyclic phosphate intermediates, e.g. tRNA, 18S and 28S rRNA, yeast RNA,4.5S RNA) [Anfinsen 1961, Bartholeyns 1977, Beintema 1973]; the enzyme degrades single-stranded and/or double-stranded RNA [Gagne 2013]
Substrates and products in Rattus norvegicus: cyclic 2',3'-nucleoside monophosphate + H2O => 3'-phosphomononucleotides (second step of hydrolysis is irreversible) [Anfinsen 1961, Bartholeyns 1977, Beintema 1973]; RNA + H2O <=> cyclic 2',3'-nucleoside monophosphate (first step of hydrolysis is reversible) [Anfinsen 1961, Bartholeyns 1977, Beintema 1973]; RNA + H2O -> 3'-phosphomononucleotides + 3'-phosphooligonucleotides (specific for pyrimidine bases) [Bartholeyns 1977]; cyclic 2',3'-cytidine monophosphate + H2O => 3'-CMP [Beintema 1973]; cyclic 2',3'-uridine monophosphate + H2O => 3'-UMP [Beintema 1973]
Inhibitors (-) in Rattus norvegicus: liver natural inhibitor [Bartholeyns 1977]
KM in Rattus norvegicus: 3 mM for cyclic 2',3'-UMP [Beintema 1973]; 5.1-5.9 mM for cyclic 2',3'-CMP [Beintema 1973]; 5.2-7.5 mM for cyclic 2 ',3'-CMP [Beintema 1973]
kcat in Rattus norvegicus: 0.6-1.1 s-1 for cyclic 2',3'-UMP [Beintema 1973]; 1.5-2.2 s-1 for cyclic 2',3'-CMP [Beintema 1973]; 1.6-2.5 s-1 for cyclic 2',3'-CMP [Beintema 1973]; 2.7-3.7 s-1 for cyclic 2',3'-UMP [Beintema 1973]
Function in Rattus norvegicus: evolution (the enzyme belongs to the vertebrate pancreatic-like RNase A superfamily, sequence comparisons and phylogenetic analysis, overview) [Gagne 2013]; RNA subsites and reaction mechanism catalyzed by RNase A, molecular interactions between the RNA substrate and residues of the catalytic groove. The following residues are known to interact with each subsite: Lys66 (P0), Thr45 and Asp83 (B1), Gln11, His12, Lys41, His119, and Asp121 (P1), Asn71 and Glu111 (B2), and Lys7 and Arg10 (P2). Structure-function relationship, overview. Potential role for catalytic base His119 in ligand discrimination and/or stabilization in addition to its critical role in catalysis, molecular dynamic simulations show that His119 adopts both rotameric positions in solution, most likely experiencing conformational exchange over the course of a catalytic reaction. Functional importance of long-range conformational rearrangements in RNase A [Gagne 2013]
Localisation in Rattus norvegicus: lysosome [Bartholeyns 1977]
Source tissue in Rattus norvegicus: pancreas [Anfinsen 1961, Beintema 1973, Gupta 1999]; liver [Bartholeyns 1977]; serum [Bartholeyns 1977]; epididymis (specific expression of isoform RNase9, especially in caput and corpus. Expression is andorgen-dependent) [Zhu 2007]; sperm (enzyme is bound on the acrosomal domain of sperm) [Zhu 2007]
Post-translational modification in Rattus norvegicus: glycoprotein [Beintema 1973]; glycoprotein (sequence contains a potential N-glycosylation site at N177) [Zhu 2007]
Subunits in Rattus norvegicus: dimer (2 * 21300, calculated, 2 * 19700, SDS-PAGE of recombinant protein, 2 * 26700, SDS-PAGE of native protein) [Zhu 2007]
Molecular weight in Rattus norvegicus: 15000 Da (pancreas, ultracentrifugation) [Beintema 1973]; 19700 Da (2 * 21300, calculated, 2 * 19700, SDS-PAGE of recombinant protein, 2 * 26700, SDS-PAGE of native protein) [Zhu 2007]; 21300 Da (2 * 21300, calculated, 2 * 19700, SDS-PAGE of recombinant protein, 2 * 26700, SDS-PAGE of native protein) [Zhu 2007]; 26700 Da (2 * 21300, calculated, 2 * 19700, SDS-PAGE of recombinant protein, 2 * 26700, SDS-PAGE of native protein) [Zhu 2007]; 38300 Da (PAGE, recombinant protein) [Zhu 2007]
pH optimum in Rattus norvegicus: 6.5 [Anfinsen 1961]; 7.7 [Bartholeyns 1977]; 8 [Bartholeyns 1977]
pH range in Rattus norvegicus: 7-7.8 [Anfinsen 1961]; 6-10 (pH 6: about 15% of activity maximum, pH 10: about 10% of activity maximum) [Bartholeyns 1977]
pI in Rattus norvegicus: 4.55 (isoelectric focusing) [Zhu 2007]; 5.1 (calculated) [Zhu 2007]
Thermal stability in Rattus norvegicus: 60 °C (no loss of activity after 50 min, pH 5) [Bartholeyns 1977]
Stability in Rattus norvegicus: 24 h, 125 mM H2SO4, no loss of activity [Bartholeyns 1977]
Crystal structure in Rattus norvegicus: of the recombinant protein [Gupta 1999]; crystal structure analysis, PDB ID 1RRA [Gagne 2013]
Cloning in Rattus norvegicus: expression in Escherichia coli [Gupta 1999]
Names used in Rattus norvegicus: RNase9 [Zhu 2007]; RNase 1 [Gagne 2013]; RNase A [Gagne 2013]

Protein in Gallus gallus: Q27J90, Q27J91 (Q27J90: isoform RNase A-2; Q27J91: isoform RNase A-1) [Nitto 2006]; studied in [Gagne 2013]
Reaction and mechanism in Gallus gallus: an [RNA] containing cytidine + H2O = an [RNA]-3'-cytidine-3'-phosphate + a 5'-hydroxy-ribonucleotide-3'-[RNA] (RNase A catalyzes a well-characterized acid-base mechanism involving two histidines (His12 and His119) and a transition state stabilizing positive charge (Lys41). The transphosphorylation of a single-stranded RNA molecule by the enzyme yields a 2',3'-cyclic phosphomonoester intermediate, which can be expelled from the active site or hydrolyzed in a microscopic reverse reaction involving the same two histidines) [Gagne 2013]
Natural substrates and products in Gallus gallus: enzyme is both angiogenic and bactericidal. Domains II, amino acids 71-76, and III, amino acids 89-104, of RNase A-2 are both important for bactericidal activity [Nitto 2006]; the enzyme degrades single-stranded and/or double-stranded RNA [Gagne 2013]
Substrates and products in Gallus gallus: tRNA + H2O -> ? (substrate yeast tRNA) [Nitto 2006]
Inhibitors (-) in Gallus gallus: ribonuclease inhibitor (human placental ribonuclease inhibitor; human placental ribonuclease inhibitor) [Nitto 2006]
KM in Gallus gallus: 0.0005 mM for tRNA (pH 7.0) [Nitto 2006]; 0.0172 mM for tRNA (pH 7.0) [Nitto 2006]
kcat in Gallus gallus: 0.056 s-1 for tRNA (pH 7.0) [Nitto 2006]; 2.6 s-1 for tRNA (pH 7.0) [Nitto 2006]
Function in Gallus gallus: evolution (the enzyme belongs to the vertebrate pancreatic-like RNase A superfamily, sequence comparisons and phylogenetic analysis, overview) [Gagne 2013]; RNA subsites and reaction mechanism catalyzed by RNase A, molecular interactions between the RNA substrate and residues of the catalytic groove. The following residues are known to interact with each subsite: Lys66 (P0), Thr45 and Asp83 (B1), Gln11, His12, Lys41, His119, and Asp121 (P1), Asn71 and Glu111 (B2), and Lys7 and Arg10 (P2). Structure-function relationship, overview. Potential role for catalytic base His119 in ligand discrimination and/or stabilization in addition to its critical role in catalysis, molecular dynamic simulations show that His119 adopts both rotameric positions in solution, most likely experiencing conformational exchange over the course of a catalytic reaction. Functional importance of long-range conformational rearrangements in RNase A [Gagne 2013]
Source tissue in Gallus gallus: bone marrow [Nitto 2006]; granulocyte (peripheral blood granulocyte) [Nitto 2006]
Variants in Gallus gallus: H110A (complete loss of activity) [Nitto 2006]; substitution of domain I of Gallus gallus rRNase A-1 onto the rRNase A-2 backbone significantly attenuats bactericidal activity. Taken further, substitution of either domain II or III of rRNase A-1 alone, or domains II and III together eliminates the bactericidal activity of RNase A-2 [Nitto 2006]; substitution of the RNase A-1 backbone with either domain I, and more so, II, or III of Gallus gallus RNase A-2 confers bactericidal activity on RNase A-1 [Nitto 2006]
Subunits in Gallus gallus: x * 15767, calculated [Nitto 2006]
Molecular weight in Gallus gallus: 15767 Da (x * 15767, calculated) [Nitto 2006]
pH optimum in Gallus gallus: 7 [Nitto 2006]
pI in Gallus gallus: 10.2 (isoform RNase A-1) [Nitto 2006]; 11 (isoform RNase A-2) [Nitto 2006]; 11 (isoform RNase A-2, calculated) [Nitto 2006]
Cloning in Gallus gallus: expression in Escherichia coli [Nitto 2006]
Names used in Gallus gallus: RNase A [Gagne 2013]; RNase A2 [Gagne 2013]

References:
[Anfinsen 1961] Anfinsen, C.B.; White, F.H. The ribonucleases: occurence, structure and properties (1961), The Enzymes, 2nd Ed. (Boyer, P. D. ; Lardy, H. ; Myrbäck, K. , eds. ), 5, 95-122.
[Bartholeyns 1977] Bartholeyns, J.; Baudhuin, P. Purification of rat liver particulate neutral ribonuclease and comparison of properties with pancreas and serum ribonucleases (1977), Biochem. J., 163, 675-683.
[Dalaly 1980] Dalaly, B.K.; Eitenmiller, R.R.; Friend, B.A.; Shahani, K.M. Human milk ribonuclease (1980), Biochim. Biophys. Acta, 615, 381-391.
[Beintema 1973] Beintema, J.J.; Campagne, R.N.; Gruber, M. Rat pancreatic ribonuclease. I. Isolation and properties (1973), Biochim. Biophys. Acta, 310, 148-160.
[Russo 1993] Russo, N.; de Nigris, M.; Ciardiello, A.; Di Donato, A.; D'Alessio, G. Expression in mammalian cells, purification and characterization of recombinant human pancreatic ribonuclease (1993), FEBS Lett., 333, 233-237.
[Boix 1996] Boix, E.; Wu, Y.; Vasandani, V.M.; Saxena, S.K.; Ardelt, W.; Ladner, J.; Youle, R.J. Role of the N terminus in RNase A homologues: differences in catalytic activity, ribonuclease inhibitor interaction and cytotoxicity (1996), J. Mol. Biol., 257, 992-1007.
[Gupta 1999] Gupta, V.; Muyldermans, S.; Wyns, L.; Salunke, D.M. The crystal structure of recombinant rat pancreatic RNase A (1999), Proteins, 35, 1-12.
[Landre 2002] Landre, J.B.P.; Hewett, P.W.; Olivot, J.M.; Friedl, P.; Ko, Y.; Sachinidis, A.; Moenner, M. Human endothelial cells selectively express large amounts of pancreatic-type ribonuclease (RNase 1) (2002), J. Cell. Biochem., 86, 540-552.
[Gaur 2002] Gaur, D.; Seth, D.; Batra, J.K. Glycine 38 is crucial for the ribonucleolytic activity of human pancreatic ribonuclease on double-stranded RNA (2002), Biochem. Biophys. Res. Commun., 297, 390-395.
[Sorrentino 2003] Sorrentino, S.; Naddeo, M.; Russo, A.; D'Alessio, G. Degradation of double-stranded RNA by human pancreatic ribonuclease: Crucial Role of Noncatalytic Basic Amino Acid Residues (2003), Biochemistry, 42, 10182-10190.
[Bosch 2004] Bosch, M.; Benito, A.; Ribo, M.; Puig, T.; Beaumelle, B.; Vilanova, M. A nuclear localization sequence endows human pancreatic ribonuclease with cytotoxic activity (2004), Biochemistry, 43, 2167-2177.
[Younus 2001] Younus, H.; Owais, M.; Rao, D.N.; Saleemuddin, M. Stabilization of pancreatic ribonuclease A by immobilization on Sepharose-linked antibodies that recognize the labile region of the enzyme (2001), Biochim. Biophys. Acta, 1548, 114-120.
[Peracaula 2003] Peracaula, R.; Royle, L.; Tabares, G.; Mallorqui-Fernandez, G.; Barrabes, S.; Harvey, D.J.; Dwek, R.A.; Rudd, P.M.; de Llorens, R. Glycosylation of human pancreatic ribonuclease: differences between normal and tumor states (2003), Glycobiology, 13, 227-244.
[Pous 2000] Pous, J.; Canals, A.; Terzyan, S.S.; Guasch, A.; Benito, A.; Ribo, M.; Vilanova, M.; Coll, M. Three-dimensional structure of a human pancreatic ribonuclease variant, a step forward in the design of cytotoxic ribonucleases (2000), J. Mol. Biol., 303, 49-60.
[Gaur 2005] Gaur, D.; Batra, J.K. Role of aspartic acid 121 in human pancreatic ribonuclease catalysis (2005), Mol. Cell. Biochem., 275, 95-101.
[Dey 2007] Dey, P.; Islam, A.; Ahmad, F.; Batra, J.K. Role of unique basic residues of human pancreatic ribonuclease in its catalysis and structural stability (2007), Biochem. Biophys. Res. Commun., 360, 809-814.
[Arnold 2006] Arnold, U.; Schulenburg, C.; Schmidt, D.; Ulbrich-Hofmann, R. Contribution of structural peculiarities of onconase to its high stability and folding kinetics (2006), Biochemistry, 45, 3580-3587.
[Zhu 2007] Zhu, C.F.; Liu, Q.; Zhang, L.; Yuan, H.X.; Zhen, W.; Zhang, J.S.; Chen, Z.J.; Hall, S.H.; French, F.S.; Zhang, Y.L. RNase9, an androgen-dependent member of the RNase A family, is specifically expressed in the rat epididymis (2007), Biol. Reprod., 76, 63-73.
[Schulenburg 2007] Schulenburg, C.; Ardelt, B.; Ardelt, W.; Arnold, U.; Shogen, K.; Ulbrich-Hofmann, R.; Darzynkiewicz, Z. The interdependence between catalytic activity, conformational stability, and cytotoxicity of onconase (2007), Cancer Biol. Ther., 6, 1233-1239.
[Rodriguez 2006] Rodriguez, M.; Benito, A.; Ribo, M.; Vilanova, M. Characterization of the dimerization process of a domain-swapped dimeric variant of human pancreatic ribonuclease (2006), FEBS J., 273, 1166-1176.
[Johnson 2006] Johnson, R.J.; Lin, S.R.; Raines, R.T. A ribonuclease zymogen activated by the NS3 protease of the hepatitis C virus (2006), FEBS J., 273, 5457-5465.
[Pradeep 2006] Pradeep, L.; Shin, H.C.; Scheraga, H.A. Correlation of folding kinetics with the number and isomerization states of prolines in three homologous proteins of the RNase family (2006), FEBS Lett., 580, 5029-5032.
[Barrabes 2007] Barrabes, S.; Pages-Pons, L.; Radcliffe, C.M.; Tabares, G.; Fort, E.; Royle, L.; Harvey, D.J.; Moenner, M.; Dwek, R.A.; Rudd, P.M.; De Llorens, R.; Peracaula, R. Glycosylation of serum ribonuclease 1 indicates a major endothelial origin and reveals an increase in core fucosylation in pancreatic cancer (2007), Glycobiology, 17, 388-400.
[Suhasini 2006] Suhasini, A.N.; Sirdeshmukh, R. Transfer RNA cleavages by onconase reveal unusual cleavage sites (2006), J. Biol. Chem., 281, 12201-12209.
[Nitto 2006] Nitto, T.; Dyer, K.D.; Czapiga, M.; Rosenberg, H.F. Evolution and function of leukocyte RNase A ribonucleases of the avian species, Gallus gallus (2006), J. Biol. Chem., 281, 25622-25634.
[Lee 2008] Lee, J.E.; Bae, E.; Bingman, C.A.; Phillips, G.N.; Raines, R.T. Structural basis for catalysis by onconase (2008), J. Mol. Biol., 375, 165-177.
[Ueki 2008] Ueki, M.; Iida, R.; Fujihara, J.; Takeshita, H.; Yuasa, I.; Kominato, Y.; Yasuda, T. Development of genotyping methods for single nucleotide polymorphism in the human pancreatic ribonuclease gene (RNASE1) and their application to population studies (2008), Biochem. Genet., 46, 145-153.
[Koever 2008] Koever, K.E.; Bruix, M.; Santoro, J.; Batta, G.; Laurents, D.V.; Rico, M. The solution structure and dynamics of human pancreatic ribonuclease determined by NMR spectroscopy provide insight into its remarkable biological activities and inhibition (2008), J. Mol. Biol., 379, 953-965.
[Torrent 2009] Torrent, G.; Ribo, M.; Benito, A.; Vilanova, M. Bactericidal activity engineered on human pancreatic ribonuclease and onconase (2009), Mol. Pharm., 6, 531-542.
[Merlino 2009b] Merlino, A.; Avella, G.; Di Gaetano, S.; Arciello, A.; Piccoli, R.; Mazzarella, L.; Sica, F. Structural features for the mechanism of antitumor action of a dimeric human pancreatic ribonuclease variant (2009), Protein Sci., 18, 50-57.
[Geiger 2011] Geiger, R.; Gautschi, M.; Thor, F.; Hayer, A.; Helenius, A. Folding, quality control, and secretion of pancreatic ribonuclease in live cells (2011), J. Biol. Chem., 286, 5813-5822.
[Rehman 2011] Rehman, M.T.; Dey, P.; Hassan, M.I.; Ahmad, F.; Batra, J.K. Functional role of glutamine 28 and arginine 39 in double stranded RNA cleavage by human pancreatic ribonuclease (2011), PLoS ONE, 6, e17159.
[Pica 2013] Pica, A.; Merlino, A.; Buell, A.K.; Knowles, T.P.; Pizzo, E.; DAlessio, G.; Sica, F.; Mazzarella, L. Three-dimensional domain swapping and supramolecular protein assembly: insights from the X-ray structure of a dimeric swapped variant of human pancreatic RNase (2013), Acta Crystallogr. Sect. D, 69, 2116-2123.
[Gagne 2013] Gagne, D.; Doucet, N. Structural and functional importance of local and global conformational fluctuations in the RNase A superfamily (2013), FEBS J., 280, 5596-5607.
[Vert 2012] Vert, A.; Castro, J.; Ruiz-Martinez, S.; Tubert, P.; Escribano, D.; Ribo, M.; Vilanova, M.; Benito, A. Generation of new cytotoxic human ribonuclease variants directed to the nucleus (2012), Mol. Pharm., 9, 2894-2902.
[Huang 2014] Huang, W.; Zhao, M.; Wei, N.; Wang, X.; Cao, H.; Du, Q.; Liang, Z. Site-specific RNase A activity was dramatically reduced in serum from multiple types of cancer patients (2014), PLoS ONE, 9, e96490.
[Nakata 2014] Nakata, D. Increased N-glycosylation of Asn(88) in serum pancreatic ribonuclease 1 is a novel diagnostic marker for pancreatic cancer (2014), Sci. Rep., 4, 6715.
[Attery 2018] Attery, A.; Dey, P.; Tripathi, P.; Batra, J.K. A ribonuclease inhibitor resistant dimer of human pancreatic ribonuclease displays specific antitumor activity (2018), Int. J. Biol. Macromol., 107, 1965-1970 .